MetaCyc pathway: umbelliferone biosynthesis

3 reactions in ModelSEED biochemistry, ordered through shared intermediates.

1. rxn01182 | 4-Coumarate:CoA ligase (AMP-forming) | ATP + CoA + 4-Coumarate <=> PPi + AMP + 4-Coumaroyl-CoA | EC 6.2.1.12; dG'0 -2.8 +/- 0.4 kcal/mol (eQuilibrator)
2. rxn23277 | 4-coumaroyl-CoA 2'-hydroxylase | O2 + 2-Oxoglutarate + 4-Coumaroyl-CoA => CO2 + Succinate + 2,4-dihydroxycinnamoyl-CoA | EC 1.14.11.-
3. rxn23278 | RXN-12965.c | 2,4-dihydroxycinnamoyl-CoA => CoA + Umbelliferone

Classes: Coumarin Biosynthesis; Phenylpropanoid Derivative Biosynthesis; Secondary Metabolite Biosynthesis

Contained in: coumarins biosynthesis (engineered)